prostaglandin G2
Danio rerio, Comparative Toxicogenomics Database, MeSH C038291

Effects on cell and tissue processes:
- [[Cadmium co-treated with [Polypropylenes results in increased abundance of Microplastics]] affects metabolic process] which results in increased abundance of prostaglandin G2, in Intestines (PMID 39288879)
- [[Cadmium co-treated with [Polyvinyl Chloride results in increased abundance of Microplastics]] affects metabolic process] which results in increased abundance of prostaglandin G2, in Intestines (PMID 39288879)
- [[Polypropylenes results in increased abundance of Microplastics] which affects metabolic process] which results in increased abundance of prostaglandin G2, in Intestines (PMID 39288879)
- [[Polyvinyl Chloride results in increased abundance of Microplastics] which affects metabolic process] which results in increased abundance of prostaglandin G2, in Intestines (PMID 39288879)
